Organism: Pectobacterium atrosepticum (strain SCRI 1043 / ATCC BAA-672) (Erwinia carotovora subsp. atroseptica)

Sub-pathway: L-leucine from 3-methyl-2-oxobutanoate
Step 1 of 4: 2-isopropylmalate synthase, gene leuA (ECA3831), UniProt Q6D0G8, EC 2.3.3.13
  3-methyl-2-oxobutanoate + acetyl-CoA + H2O = (2S)-2-isopropylmalate + CoA + H(+) [RHEA:21524]
  Cofactors: Mn(2+)
  Location: Cytoplasm
  Evidence for the pathway: by sequence model
Step 2 of 4: 3-isopropylmalate dehydratase large subunit, gene leuC (ECA3833), UniProt Q6D0G6, EC 4.2.1.33
  (2R,3S)-3-isopropylmalate = (2S)-2-isopropylmalate [RHEA:32287]
  Cofactors: [4Fe-4S] cluster
  Evidence for the pathway: by sequence model
Step 2 of 4: 3-isopropylmalate dehydratase small subunit, gene leuD (ECA3834), UniProt Q6D0G5, EC 4.2.1.33
  (2R,3S)-3-isopropylmalate = (2S)-2-isopropylmalate [RHEA:32287]
  Function: Catalyzes the isomerization between 2-isopropylmalate and 3-isopropylmalate, via the formation of 2-isopropylmaleate.
  Evidence for the pathway: by sequence model
Step 3 of 4: 3-isopropylmalate dehydrogenase, gene leuB (ECA3832), UniProt Q6D0G7, EC 1.1.1.85
  (2R,3S)-3-isopropylmalate + NAD(+) = 4-methyl-2-oxopentanoate + CO2 + NADH [RHEA:32271]
  Cofactors: Mg(2+), Mn(2+)
  Location: Cytoplasm
  Function: Catalyzes the oxidation of 3-carboxy-2-hydroxy-4-methylpentanoate (3-isopropylmalate) to 3-carboxy-4-methyl-2-oxopentanoate. The product decarboxylates to 4-methyl-2 oxopentanoate.
  Evidence for the pathway: by sequence model

Pathway: L-leucine biosynthesis (amino-acid biosynthesis) in Pectobacterium atrosepticum (strain SCRI 1043 / ATCC BAA-672) (Erwinia carotovora subsp. atroseptica).
